# dynein assembly factor with WDR repeat domains 1
KEGG ortholog K19760
Symbol: DAW1

## Diseases
  Primary ciliary dyskinesia (H00564)

## Functional classification
  KEGG Orthology (KO) > Brite Hierarchies > Protein families: signaling and cellular processes > Cilium and associated proteins
  KEGG Orthology (KO) > Brite Hierarchies > Protein families: signaling and cellular processes > Cytoskeleton proteins
  Cilium and associated proteins > Motile cilia and associated proteins > Dynein assembly factors
  Cytoskeleton proteins > Eukaryotic cytoskeleton proteins > Microtubules > Tubulin-binding proteins > Dyneins > Dynein-related proteins

## Genes in model organisms
  Homo sapiens (human): DAW1
  Mus musculus (house mouse): Daw1
  Drosophila melanogaster (fruit fly): 3R:complement(<29598670..>29600862) CG7568
  Rattus norvegicus (rat): Daw1
  Danio rerio (zebrafish): daw1

## References
  Ahmed NT and Mitchell DR. ODA16p, a Chlamydomonas flagellar protein needed for dynein assembly. Mol Biol Cell 16:5004-12 (2005) doi:10.1091/mbc.E05-07-0627
